MNXR170805: phosphorylated butenolide synthase

Reaction: a medium-chain 3-oxoacyl-[ACP] + dihydroxyacetone phosphate = holo-[ACP] + a 2-oxo-3-(phosphooxy)propyl medium-chain 3-oxoalkanoate
Not balanced or not checked.
Compounds:
- a medium-chain 3-oxoacyl-[ACP] (MNXM1090959; rheaG:14764)
- dihydroxyacetone phosphate (MNXM77; chebi:57642), C3H5O6P, charge -2, SMILES O=C(CO)COP(=O)([O-])[O-]
- holo-[ACP] (MNXM1091285; rheaG:9685)
- a 2-oxo-3-(phosphooxy)propyl medium-chain 3-oxoalkanoate (MNXM742485; chebi:141053), C6H6O8P*, charge -2, SMILES [*]C(=O)CC(=O)OCC(=O)COP(=O)([O-])[O-]
EC numbers: 2.3.1.277 (phosphorylated butenolide synthase)

The same reaction in each source database:
- Rhea 56860: a medium-chain 3-oxoacyl-[ACP] + dihydroxyacetone phosphate = a 2-oxo-3-(phosphooxy)propyl medium-chain 3-oxoalkanoate + holo-[ACP]
